Relations of Homo sapiens LINC00685 in Comparative Toxicogenomics Database, through Pathway Commons

LINC00685 is affected by Lactic Acid [PMID 30851411]; dicrotophos [PMID 28302478].